Reaction catalysed:
- Selective cleavage of Arg-|-Ala and Arg-|-Val bonds in factor IX to form factor IXa

Swiss-Prot proteins (3 in 3 organisms):
- Bos taurus (Bovine): F11 (Q5NTB3)
- Homo sapiens (Human): F11 (P03951)
- Mus musculus (Mouse): F11 (Q91Y47)

This is EC 3.4.21.27, coagulation factor XIa.
Other names: plasma thromboplastin antecedent
Class: Hydrolases (EC 3.-.-.-) > Acting on peptide bonds (peptidases) (EC 3.4.-.-) > Serine endopeptidases (EC 3.4.21.-)
Comments:
- The proenzyme XI is activated by EC 3.4.21.38.
- Belongs to peptidase family S1.
